Level of organisation: Molecular
Cell type: neuron
Component: process estrogen receptor activity (GO:0030284), object estrogen receptor (PR:000007204), action decreased
Downstream events: Decrease, E2 blood concentrations at hypothalamus; Increased, secretion of GnRH from hypothalamus; Epigenetic modification process
Taxa (evidence): human (high), rat (high), mice (high)
Life stages: Not Otherwise Specified (high)
Sex: Mixed (high)

Name: Suppression, Estrogen receptor (ER) activity
Key event 1046, AOP-Wiki

Part of:
- Antiestrogen activity leading to ovarian adenomas and granular cell tumors in the mouse (AOP 165, as key event)
- Hypothalamus estrogen receptors activity suppression leading to ovarian cancer via ovarian epithelial cell hyperplasia (AOP 440, as molecular initiating event)
- Suppression, Estrogen receptor (ER) activity leads to Impaired, Spermatogenesis via epigenetic modifications (AOP 651, as molecular initiating event)

How it works:
Estrogen receptors are produced in all vertebrates and located in either the cell cytoplasm or nucleus(Bondesson et al., 2015; Eick and Thornton, 2011). Estrogen receptors are localized either in cytoplasm, or on the cell surface.
Site of action: Stressors (e.g., clomiphene) act on neuronal cell in the hypothalamus, where it inhibits hypothalamic Estrogen Receptors selectively.
Responses at the macromolecular level: Stressors activate the Estrogen Receptor α in the presence of lower level of estrogen and partially blocks the same for higher level of estrogen and works as antagonist for the Estrogen Receptor β(Trost and Khera, 2014). Stressors appear to act in the brain's pituitary gland to secrete an increased amount of gonadotropins hormone (GnRH) in hypothalamus leading towards increased GnRH level in blood.
Estrogen Receptor α: ERα (Estrogen Receptor α or NR3A1 or ESR1) - A nuclear receptor and it is activated by the estrogen (sex hormone). Estrogen located at chromosome number 6 ( 6q25.1)
Estrogen Receptor β: ERβ (Estrogen Receptor β or NR3A2 or ESR2) – This is also nuclear receptor and is activated by the sex hormone estrogen which is located at chromosome number 14 (14q23.2). I ERβ has an N-terminal DNA binding domain and C-terminal ligand binding domain. This is localized to the nucleus, cytoplasm, and mitochondria. Selective estrogen receptor modulators (SERM) inhibits the ERβ. Drugs used as SERM are clomiphene, tamoxifen, raloxifene etc.
Biological compartments: Estrogen receptors (ER) are present in the plasma membrane. Both ERα and ERβ have diverse functions depending on cells and organs. ERs have also been located in cytoplasmic organelles including mitochondria and the endoplasmic reticulum(Levin, 2009).
General role in biology: Estrogen receptors (both estrogen receptor alpha (ERα) and estrogen receptor beta (ERβ) binds the estrogens to promote the biological functions of estrogens. Depending upon a balance between ERα and ERβ activities in target organs, estrogen signaling is selectively stimulated or inhibited (Welboren et al., 2009). ERβ has a high degree of sequence homology with the classical estrogen receptor (ERα). Interestingly, ERβ is detected in many tissues, including those previously assumed to be estrogen insensitive. In tissues where both ERs are expressed, such as the hypothalamus, uterus, mammary glands, and immune system, ERα promotes proliferation whereas ERβ has pro-apoptotic and pro-differentiating functions(Morani et al., 2008). ERα is present mainly in ovary (thecal cells) where as ERβ is found mainly in ovary (granulosa cells)(Paterni et al., 2014). ERα and ERβ is identical approximately 97% in the DNA-binding domain and approximately 56% in the ligand-binding domain(Dahlman-Wright et al., 2006).

How it is measured or detected:
Radioreceptor assay/The estrogen receptor binding assay (using Rat Uterine Cytosol): This assay identifies chemicals that have the potential to interact with the estrogen receptor (ER) in vitro. Principle of this particular assay is based on the competitive protein-binding methods. A radiolabelled ligand and an unlabelled ligand are presented together to a specific receptor. The radioactivity measurement provides the quantitative estimation of the bound and unbound fraction of the ligand with the receptor. All cytosolic estrogen receptor subtypes that are expressed in the specific tissue, including ERα and ERβ are used for the determination of estrogen receptor binding. This assay is simple and rapid to perform when optimal conditions for binding are determined. Assay determines if a ligand/chemical can interact and displace the endogenous hormone 17β-estradiol (Freyberger et al., 2010).
An estrogen receptor (ER) transcription assay using fluorescent probes can trace the suppression of estrogen receptor signalling (Han et al., 2024).
Levels of estrogen receptor protein can be assessed via immunohistochemical methods (Barnes et al., 1996).

Taxonomic applicability:
Life Stage: Non-specific as occurs in many lifestages.
Sex: Applies to both males and females.
Taxonomic: Largely studied in laboratory mammals, plausible for all vertebrates as estrogen receptors have been evolutionarily conserved.

References:
Adashi, E. Y., Hsueh, A. J., & Yen, S. S. (1980). Alterations induced by clomiphene in the concentrations of oestrogen receptors in the uterus, pituitary gland and hypothalamus of female rats. J Endocrinol. , 87(3), 383-92.
Barnes DM, Harris WH, Smith P, Millis RR, Rubens RD. 1996. Immunohistochemical determination of oestrogen receptor: comparison of different methods of assessment of staining and correlation with clinical outcome of breast cancer patients. British Journal of Cancer. 74(9):1445-1451.
Bharti, S., Misro, M., & Rai, U. (2013). Clomiphene citrate potentiates the adverse effects of estrogen on rat testis and down-regulates the expression of steroidogenic enzyme genes. Fertility and sterility, 99(1), 140-148. e5.
Bondesson, M., Hao, R., Lin, C.-Y., Williams, C., & Gustafsson, J.-Å. (2015). Estrogen receptor signaling during vertebrate development. Biochimica et Biophysica Acta (BBA)-Gene Regulatory Mechanisms, 1849(2), 142-151.
Bussenot, I., Parinaud, J., Clamagirand, C., Vieitez, G., & Pontonnier, G. (1990). Effect of clomiphene cirate on oestrogen secretion by human granulosa cells in culture. Human Reproduction, 5(5), 533-536.
Dahlman-Wright, K., Cavailles, V., Fuqua, S. A., Jordan, V. C., Katzenellenbogen, J. A., Korach, K. S., et al. (2006). International union of pharmacology. LXIV. Estrogen receptors. Pharmacological reviews, 58(4), 773-781.
Dominguez, R., & Micevych, P. (2010). Estradiol rapidly regulates membrane estrogen receptor alpha levels in hypothalamic neurons. J Neurosci, 30(38), 12589-96. doi:30/38/12589 [pii]10.1523/JNEUROSCI.1038-10.2010.
Eick, G. N., & Thornton, J. W. (2011). Evolution of steroid receptors from an estrogen-sensitive ancestral receptor. Molecular and cellular endocrinology, 334(1-2), 31-38.
Freyberger, A., Wilson, V., Weimer, M., Tan, S., Tran, H. S., & Ahr, H. J. (2010). Assessment of a robust model protocol with accelerated throughput for a human recombinant full length estrogen receptor-alpha binding assay: protocol optimization and intralaboratory assay performance as initial steps towards validation. Reprod Toxicol, 30(1), 50-9. doi:S0890-6238(10)00003-1 [pii].
Han K, Choi G, Kim TJ. 2024. Fluorescence-based techniques for investigating estrogen receptor dynamics. BMB Reports 2024 57(11):472-483.
Kerin, J. F., Liu, J. H., Phillipou, G., & Yen, S. S. (1985). Evidence for a hypothalamic site of action of clomiphene citrate in women. J Clin Endocrinol Metab. , 61(2), 65-68.
Kettel, L. M., Roseff, S. J., Berga, S. L., Mortola, J. F., & Yen, S. S. (1993). Hypothalamic-pituitary-ovarian response to clomiphene citrate in women with polycystic ovary syndrome. Fertil Steril. , 59(3), 532-38.
Koch, Y., Dikstein, S., Superstine, E., & Sulman, F. G. (1971). THE EFFECT OF PROMETHAZINE AND CLOMIPHENE ON GONADOTROPHIN SECRETION IN THE RAT. Journal of Endocrinology, 49(1), 13-17. doi:10.1677/joe.0.0490013.
Kurosawa, T., Hiroi, H., Momoeda, M., Inoue, S., & Taketani, Y. (2010). Clomiphene citrate elicits estrogen agonistic/antagonistic effects differentially via estrogen receptors αand β. Endocrine journal, 57(6), 517-521.
Levin, E. R. (2009). Plasma membrane estrogen receptors. Trends in Endocrinology & Metabolism, 20(10), 477-482.
Morani, A., Warner, M., & Gustafsson, J. Å. (2008). Biological functions and clinical implications of oestrogen receptors alfa and beta in epithelial tissues. Journal of internal medicine, 264(2), 128-142.
Oride, A., Kanasaki, H., Tumurbaatar, T., Zolzaya, T., Okada, H., Hara, T., et al. (2020). Effects of the Fertility Drugs Clomiphene Citrate and Letrozole on Kiss-1 Expression in Hypothalamic Kiss-1-Expressing Cell Models. Reproductive sciences (Thousand Oaks, Calif.), 27. doi:10.1007/s43032-020-00154-1.
Paterni, I., Granchi, C., Katzenellenbogen, J. A., & Minutolo, F. (2014). Estrogen receptors alpha (ERα) and beta (ERβ): subtype-selective ligands and clinical potential. Steroids, 90, 13-29.
Sutaria, U., Crooke, A., Bertrand, P., & Hodgson, C. (1980). Clomiphene citrate and human chorionic gonadotropin in the treatment of anovulatory infertility. International Journal of Gynecology & Obstetrics, 18(6), 435-437.
Taheripanah, R., Kabir-Salmani, M., Favayedi, M., Zamaniyan, M., Malih, N., & Taheripanah, A. (2020). Effects of clomiphene citrate plus estradiol or progesterone on endometrial ultrastructure: An RCT. International Journal of Reproductive BioMedicine, 18(3), 201.
Trost, L. W., & Khera, M. (2014). Alternative treatment modalities for the hypogonadal patient. Current urology reports, 15(7), 1-12.
Wahab, O. A., Princely, A. C., Oluwadamilare, A. A., Ore-Oluwapo, D. O., Blessing, A. O., & Alfred, E. F. (2019). Clomiphene citrate ameliorated lead acetate-induced reproductive toxicity in male Wistar rats. JBRA assisted reproduction, 23(4), 336-343. doi:10.5935/1518-0557.20190038.
Welboren, W.-J., Sweep, F. C., Span, P. N., & Stunnenberg, H. G. (2009). Genomic actions of estrogen receptor?: what are the targets and how are they regulated? Endocrine-related cancer, 16(4), 1073.
Italics indicate edits from John Frisch July 2026. A full list of updates can be found in the Change Log on the View History page.